Automatic matches of the figure's words to Homo sapiens gene names (unchecked): NUMB, HES1, HES5, NCSTN

Caption: KEGG pathway analysis of differentially regulated genes in Jurkat cells after treatment with N4-Eru, depicting the affected genes in Notch signaling pathway.
Paper: Identification of Deregulated Signaling Pathways in Jurkat Cells in Response to a Novel Acylspermidine Analogue-N4-Erucoyl Spermidine. Syed Shoeb Razvi, et al. Epigenet Insights. 2018;11:2516865718814543. PMC6262497, F3
Pathway figure: Notch signaling pathway after treatment with N4-Eru
